Transcription factor: GH1 (growth hormone 1)
Species: Homo sapiens
Database: OmniPath curated transcription factor targets

Targets, with the resources that list them (2):
- CCND1 (cyclin D1): SIGNOR; PMID 15665309
- BCL2 (BCL2 apoptosis regulator): SIGNOR; PMID 15665309
